Pathway figure: Puerarin’s multidimensional regulatory mechanisms
Paper: Puerarin as a multi-targeted modulator of lipid metabolism: molecular mechanisms, therapeutic potential and prospects for nutritional translation. Shu Ou, et al. Front Nutr. 2025;12(NA). PMC12314662, F2
Text mining of the figure suggests these Homo sapiens genes: CD36, FXR1, LDLR, FAS, CYP7A1, MAG

Caption: Puerarin’s multidimensional regulatory mechanisms. Diagram illustrating the effects of puerarin on lipid metabolism pathways. It shows the impact of puerarin on key lipid processes, including the reduction of lipid uptake, the inhibition of lipid synthesis, and the promotion of lipid degradation(enhancement of FA degradation and enhancement of cholesterol degradation). Puerarin modulates specific regulatory molecules (SREBPs, PPARs, ChREBP, FXR, LXR, AMPK), exerting either positive or negative effects. The flow of fatty acids, cholesterol and triglycerides was reflected in different processes
